N-(1-(3-chloro-4-hydroxyphenyl)-3-(1,1-dimethylethyl)-1H-pyrazol-5-yl)-N'-((2-((3-(2-((2-hydroxyethyl)thio)phenyl)-1,2,4-triazolo(4,3-a)pyridin-6-yl)thio)phenyl)methyl)-urea
Rattus norvegicus, Comparative Toxicogenomics Database, MeSH C569762

Effects on cell and tissue processes:
- N-(1-(3-chloro-4-hydroxyphenyl)-3-(1,1-dimethylethyl)-1H-pyrazol-5-yl)-N'-((2-((3-(2-((2-hydroxyethyl)thio)phenyl)-1,2,4-triazolo(4,3-a)pyridin-6-yl)thio)phenyl)methyl)-urea inhibits the reaction [Lipopolysaccharides results in increased neutrophil migration], in Lung (PMID 21888439)
